Proposed mechanism
Dihydroquinazolinones as adaptative C(sp3) handles in arylations and alkylations via dual catalytic C–C bond-functionalization. Xin-Yang Lv, et al. Nat Commun. 2022;13:2394. PMC9064991, F7

Proposed reaction pathway involves a reductive quenching photoredox cycle for the generation of alkyl radical from dihydroquinazolinone, which is captured by Ni(II) oxidative addition complexes to form Ni(III) species for subsequent cross-coupling by reductive elimination. The photoredox and nickel catalytic cycles are simultaneously closed by electron transfer from reduced photocatalyst to Ni(I) species generated post-reductive elimination.
